2,4-dichloro-3-oxoadipate:NADP+ oxidoreductase
KEGG reaction R09138

Equation
2,3,5-Trichloromaleylacetate + 2 NADPH + 2 H+ <=> 2,4-Dichloro-3-oxoadipate + 2 NADP+ + Hydrochloric acid

Compounds
* NADPH (C00005, C21H30N7O17P3)
* NADP+ (C00006, C21H29N7O17P3)
* H+ (C00080, H)
* Hydrochloric acid (C01327, HCl)
* 2,3,5-Trichloromaleylacetate (C18243, C6H3Cl3O5)
* 2,4-Dichloro-3-oxoadipate (C18244, C6H6Cl2O5)

Substrate-product pairs
* NADPH / NADP+ (RC00001)
* 2,3,5-Trichloromaleylacetate / 2,4-Dichloro-3-oxoadipate (RC02442)

Pathways
* Chlorocyclohexane and chlorobenzene degradation (map00361)
* Microbial metabolism in diverse environments (map01120)

Enzymes
* maleylacetate reductase (EC 1.3.1.32)

Orthologs
* maleylacetate reductase (K00217)
